OptFlux repository model iCyh755: Inorganic Ion Transport and Metabolism
Organism: an organism that the file does not name
1 reaction.
The model file names no subsystems; reactions are grouped by the subsystem or pathway that their identifiers have in BiGG, VMH, KEGG or MetaCyc, so a group may be only a fragment of its pathway.

reaction | equation | compartment | EC | gene rule | PMID
O2 transport via diffusion | O2 [periplasm] <=> O2 [cytosol] | several | - | - | -